Mitochondrial metabolic reprogramming of macrophages and T cells enhances CD47 antibody-engineered oncolytic virus antitumor immunity
Mitochondrial metabolic reprogramming of macrophages and T cells enhances CD47 antibody-engineered oncolytic virus antitumor immunity. Jing Zhao, et al. J Immunother Cancer. 2024;12(12). PMC11624815, F9

Schematic diagram of combination therapy to remodel the acidic microenvironment of tumors to promote antitumor effect. Tumor acidic microenvironment impairs mitochondrial energy metabolism in macrophages and T cells and induces oAd-αCD47 immunotherapeutic resistance; NaBi improves the acidity of the TME and activates the calmodulin-dependent protein kinase II/cyclic AMP-responsive element-binding proteins/PGC1α mitochondrial biosynthesis signaling pathway, thereby reprogramming the energy metabolism of macrophages and T cells in the TME, and oral NaBi enhances the antitumor effect of oAd-αCD47. MDSC, myeloid-derived immunosuppressive cell; M1.TAM, M1-type macrophages tumor-associated macrophage; M2.TAM, M2-type macrophages tumor-associated macrophage; NaBi, sodium bicarbonate; oAd, oncolytic adenovirus; pCaMKII, phosphorylated form of CaMKII; pCREB, phosphorylated form of CREB; PGC1α, peroxisome proliferator-activated receptor gamma coactivator-1α; TME, tumor microenvironment

Candidate Homo sapiens genes, from OCR of the figure and alias matching: CD47, PAM, CD4
